Activated, presynaptic neuron 1 leads to Decreased, Ionotropic GABA receptor chloride channel conductance
Key event relationship 3088, AOP-Wiki
Upstream event: Activated, presynaptic neuron 1
Downstream event: Decreased, Ionotropic GABA receptor chloride channel conductance

Part of:
- Neuron defect induced early behavioral change (AOP 471)